A glycan

Properties
- Mass: 2372.2
- Composition: (Gal)4 (GlcNAc)6 (Man)3

This glycan is (Gal)4 (GlcNAc)6 (Man)3.
KEGG glycan G04015

Cross-references
- CCSD
- GlyTouCan: G50258QB
- JCGGDB: JCGG-STR010635
